Text mining of the figure suggests these Homo sapiens genes: TLR3, TLR7, MYD88, IRAK1, TRAF6, IRF5, MAVS, TBK1, IRF3, CXCL10, RSAD2, IFIT1

Caption: WNV infection is sensed by PRR from the RLR family (RIG-I and MDA5, green) or TLR family (TLR3 and TLR7, yellow and orange). PRR signal through their respective adaptor molecules (MAVS, TRIF, MyD88), which activates cellular kinases (TBK1, IKKε, TRAF6, IRAK1). Phosphorylation of IRF-3, IRF-5, and IRF-7 (blue) induces nuclear localization, and in concert with other transcription factors (e.g., NF-κB), results in induced expression of Ifnb and ISGs. IRF-3, IRF-5, and IRF-7 are each sufficient to induce expression of IFN-β (red), which can signal through IFNAR to activate expression of hundreds of ISGs (pink). Some ISGs, including Ifna, Oas1a, and Pkr, are dependent strictly upon IFN signaling for their induction. Others, including Ifit1, Ifit2, Rsad2, and Cxcl10, can be induced directly by IRF-3, although IRF-5 apparently is not sufficient to induce these genes independently of IFN signaling. In addition to being activated by TLR7 signaling through MyD88, IRF-5 is activated by MAVS through an uncharacterized pathway.
Paper: IRF-3, IRF-5, and IRF-7 Coordinately Regulate the Type I IFN Response in Myeloid Dendritic Cells Downstream of MAVS Signaling. Helen M. Lazear, et al. PLoS Pathog. 2013 Jan;9(1):e1003118. PMC3536698, Figure 8
Pathway figure: IRF-3, IRF-5, and IRF-7 Coordinately Regulate the Type I IFN Response in Myeloid Dendritic Cells Downstream of MAVS Signaling
